AFG3L2: innate immunity interactions
Curated in InnateDB. Organism: Homo sapiens.

- RNF2 interacts with AFG3L2 (physical association). anti bait coimmunoprecipitation, epithelial cell, prostate gland, PMID 24457600; affinity chromatography technology, PMID 24457600
- SUZ12 interacts with AFG3L2 (physical association). anti bait coimmunoprecipitation, epithelial cell, prostate gland, PMID 24457600; affinity chromatography technology, PMID 24457600